A compound

## Properties
- Formula: C11H9NO3
- Exact mass: 203.0582
- Mol weight: 203.19

## Reactions
- L-Tryptophan + NAD+ + H2O <=> this compound + Ammonia + NADH + H+ (R00675, EC 1.4.1.19)
- L-Tryptophan + NADP+ + H2O <=> this compound + Ammonia + NADPH + H+ (R00676, EC 1.4.1.19)
- L-Tryptophan + H2O + Oxygen <=> this compound + Ammonia + Hydrogen peroxide (R00677, EC 1.4.3.2)
- L-Tryptophan + 2-Oxoglutarate <=> this compound + L-Glutamate (R00684, EC 2.6.1.27)
- L-Tryptophan + Phenylpyruvate <=> this compound + L-Phenylalanine (R01376, EC 2.6.1.28)
- S-Adenosyl-L-methionine + this compound <=> S-Adenosyl-L-homocysteine + (R)-3-(Indol-3-yl)-2-oxobutyrate (R01972, EC 2.1.1.47)
- S-Adenosyl-L-methionine + this compound <=> S-Adenosyl-L-homocysteine + 3-Methylindolepyruvate (R01973, EC 2.1.1.47)
- this compound <=> Indole-3-acetaldehyde + CO2 (R01974, EC 4.1.1.43, 4.1.1.74)
- this compound + CoA + Oxidized ferredoxin <=> S-2-(Indol-3-yl)acetyl-CoA + CO2 + Reduced ferredoxin (R07161, EC 1.2.7.8)
- L-Tryptophan + Pyruvate <=> this compound + L-Alanine (R10180, EC 2.6.1.99)
- this compound + NADPH + H+ + Oxygen <=> Indole-3-acetate + NADP+ + H2O + CO2 (R10181, EC 1.14.13.168)
- L-Methionine + this compound <=> 4-Methylthio-2-oxobutanoic acid + L-Tryptophan (R12055, EC 2.6.1.-)
- (R)-(Indol-3-yl)lactate + NAD+ <=> this compound + NADH + H+ (R12256, EC 1.1.1.110)
- 2 ATP + 2 this compound <=> 2 AMP + 2 Diphosphate + Didemethylasterriquinone D (R13526, EC 6.4.1.12)
- ATP + this compound + Peptidyl-carrier protein <=> ATP + Diphosphate + (Indol-3-yl)pyruvoyl-[peptidyl-carrier protein] (R13527, EC 6.4.1.12)
- ATP + this compound + (Indol-3-yl)pyruvoyl-[peptidyl-carrier protein] <=> ATP + Diphosphate + Didemethylasterriquinone D + Peptidyl-carrier protein (R13528, EC 6.4.1.12)

## Pathways
- Tryptophan metabolism (map00380)
- Metabolic pathways (map01100)

This compound is Indolepyruvate.
KEGG compound C00331
Also called: Indolepyruvic acid; (Indol-3-yl)pyruvate; Indole-3-pyruvate; 3-(Indol-3-yl)pyruvate

## Cross-references
- CAS: 392-12-1
- PubChem: 3625
- ChEBI: 29750
- KNApSAcK: C00007571
- PDB-CCD: 3IO[PDBj]
- J-GLOBAL: J39.033J
